Pathway: glycerophospholipid metabolism
Organism: Orientia tsutsugamushi (strain Boryong) (Rickettsia tsutsugamushi)

Class: Membrane lipid metabolism

Member: Glycerol-3-phosphate dehydrogenase [NAD(P)+], gene gpsA (OTBS_1307), UniProt A5CE97, EC 1.1.1.94
  dihydroxyacetone phosphate + NADH + H(+) => sn-glycerol 3-phosphate + NAD(+) [RHEA:11092]
  dihydroxyacetone phosphate + NADPH + H(+) => sn-glycerol 3-phosphate + NADP(+) [RHEA:11096]
  Location: Cytoplasm
  Evidence for the pathway: by sequence model
